Organism: Aquifex aeolicus (strain VF5)

Member: 7-cyano-7-deazaguanine synthase, gene queC (aq_831), UniProt O67003, EC 6.3.4.20
  7-carboxy-7-carbaguanine + NH4(+) + 2 ATP => 7-cyano-7-carbaguanine + 2 AMP + 2 diphosphate + 2 H(+) [RHEA:27982]
  7-carboxy-7-carbaguanine + ATP + H(+) => 7-carboxyadenylyl-7-carbaguanine + diphosphate [RHEA:85175]
  7-carboxyadenylyl-7-carbaguanine + NH4(+) => 7-amido-7-carbaguanine + AMP + 2 H(+) [RHEA:85179]
  7-amido-7-carbaguanine + ATP => 7-iminomethyladenylyl-7-carbaguanine + diphosphate [RHEA:85183]
  7-iminomethyladenylyl-7-carbaguanine => 7-cyano-7-carbaguanine + AMP + H(+) [RHEA:85187]
  Cofactors: Zn(2+)
  Function: Catalyzes the ATP-dependent conversion of 7-carboxy-7-deazaguanine (CDG) to 7-cyano-7-deazaguanine (preQ(0)).
  Evidence for the pathway: by sequence model
Member: 6-carboxy-5,6,7,8-tetrahydropterin synthase, gene queD (aq_269), UniProt O66626, EC 4.1.2.50
  7,8-dihydroneopterin 3'-triphosphate + H2O => 6-carboxy-5,6,7,8-tetrahydropterin + triphosphate + acetaldehyde + 2 H(+) [RHEA:27966]
  Cofactors: Zn(2+)
  Function: Catalyzes the conversion of 7,8-dihydroneopterin triphosphate (H2NTP) to 6-carboxy-5,6,7,8-tetrahydropterin (CPH4) and acetaldehyde. This reaction is the second step in the biosynthesis of 7-cyano-7-deazaguanine (preQ(0)), an intermediate in the biosynthesis of the 7-deazapurine nucleoside queuosine.
  Evidence for the pathway: by similarity
Member: 7-carboxy-7-deazaguanine synthase, gene queE (aq_2035), UniProt O67826, EC 4.3.99.3
  6-carboxy-5,6,7,8-tetrahydropterin + H(+) = 7-carboxy-7-carbaguanine + NH4(+) [RHEA:27974]
  Cofactors: [4Fe-4S] cluster, S-adenosyl-L-methionine, Mg(2+)
  Evidence for the pathway: by sequence model

Pathway: 7-cyano-7-deazaguanine biosynthesis (purine metabolism) in Aquifex aeolicus (strain VF5).
